# malT regulon

Organism: Escherichia coli K-12 MG1655
Source: CoryneRegNet 7

Activated targets (10):
Operon starting at b4035
  - malM (b4037), maltose regulon periplasmic protein: experimental (RegulonDB)
  - malK (b4035), maltose ABC transporter ATP binding subunit: site CCTCCTTGCC and CCTACGCCCC and CATCCTCCCG and CCTCCTCCCC and GGGGTGGAGG, experimental (RegulonDB)
  - lamB (b4036), maltose outer membrane channel/phage lambda receptor protein: experimental (RegulonDB)
- malZ (b0403), maltodextrin glucosidase: site TATCCGCCCC and CCTCCTCCCC and GATGATGAGT, experimental (RegulonDB)
Operon starting at b4034
  - malF (b4033), maltose ABC transporter membrane subunit MalF: experimental (RegulonDB)
  - malG (b4032), maltose ABC transporter membrane subunit MalG: experimental (RegulonDB)
  - malE (b4034), maltose ABC transporter periplasmic binding protein: site GGGGCGTAGG and CGGGAGGATG and GGGGAGGAGG and CCTCCACCCC and GGCAAGGAGG, experimental (RegulonDB)
Operon starting at b3417
  - malQ (b3416), 4-alpha-glucanotransferase: experimental (RegulonDB)
  - malP (b3417), maltodextrin phosphorylase: site GGGGATGAGC and TCTCAACCAC and CCTCATCCTG and AGGGAGGAGT, experimental (RegulonDB)
- malS (b3571), alpha-amylase: site AGGGATGAGT and GCTCACCCTT and TCTCATCCTG, experimental (RegulonDB)

Regulator gene: b3418, DNA-binding transcriptional activator MalT
